MNXR102405: Protochlorophyllide reductase (light-independent)

Reaction: Protochlorophyllide a + ATP + H2O = ADP + Chlorophyllide a + phosphate
Not balanced or not checked.
Compounds:
- Protochlorophyllide a (MNXM163566; biggM:pchlda)
- ATP (MNXM3; chebi:30616), C10H12N5O13P3, charge -4, SMILES NC1=NC=NC2=C1N=CN2[C@@H]1O[C@H](COP(=O)([O-])OP(=O)([O-])OP(=O)([O-])[O-])[C@@H](O)[C@H]1O
- H2O (WATER; mnx:WATER), H2O, charge 0, SMILES [H]O[H]
- ADP (MNXM40333; chebi:456216), C10H12N5O10P2, charge -3, SMILES NC1=NC=NC2=C1N=CN2[C@@H]1O[C@H](COP(=O)([O-])OP(=O)([O-])[O-])[C@@H](O)[C@H]1O
- Chlorophyllide a (MNXM735405; biggM:chlld)
- phosphate (MNXM9; chebi:43474), HO4P, charge -2, SMILES [H]OP(=O)([O-])[O-]

The same reaction in each source database:
- BiGG PCHLDR (Protochlorophyllide reductase (light-independent)): ADP C10H12N5O10P2 + Chlorophyllide a + Phosphate = ATP C10H12N5O13P3 + H+ + H2O H2O + Protochlorophyllide a
